3-Fluoro-cis,cis-muconate (cpd15178) in ModelSEED biochemistry

formula C6H3FO4, charge -2, mass 158.0; SMILES O=C([O-])/C=C\C(F)=C/C(=O)[O-]; InChIKey OZSAECPLLVFZIE-BXTBVDPRSA-L

KEGG C16474

Formed in:
- O2 + 4-Fluorocatechol => 2 H+ + 3-Fluoro-cis,cis-muconate (rxn07903, EC 1.13.11.1)
Consumed in:
- H+ + 3-Fluoro-cis,cis-muconate <=> 4-Fluoromuconolactone (rxn07904, EC 5.5.1.1)